trans-cyclopropane-methoxy-meroacid-1-ACP (cpd16999) in ModelSEED biochemistry

formula C72H139N2O9PRS, charge -1, mass 1239.0

Formed in:
- S-Adenosyl-L-methionine + cis-37-C60oyl-ACP <=> S-Adenosyl-homocysteine + H+ + trans-cyclopropane-methoxy-meroacid-1-ACP (rxn13446)
Consumed in:
- AMP + 2 H+ + trans-cyclopropane-methoxy-meroacid-1-ACP <=> ACP + trans-cyclopropane-methoxy-meroacid-1-AMP (rxn13466)